Reaction: NAD+ + H2O + L-Isoleucine <-> NADH + H+ + NH3 + 3-Methyl-2-oxopentanoate (SABIO-RK)

Bacillus badius: phenylalanine dehydrogenase (EC 1.4.1.20), pdh (Q59224). Source: Discrimination of aliphatic substrates by a single amino acid substitution in Bacillus badius and Bacillus sphaericus phenylalanine dehydrogenases (PMID 19270409).
  - L-Isoleucine + NAD+ + H2O => 3-Methyl-2-oxopentanoate + NADH + H+ + NH3
  values for mutant G123S N-terminal His6-tagged, 25.0 °C: Km(L-Isoleucine) 0.0038 M, kcat(L-Isoleucine) 1.48 s^-1, kcat/Km(L-Isoleucine) 390 M^-1 s^-1
Lysinibacillus sphaericus: phenylalanine dehydrogenase (EC 1.4.1.20), pdh (P23307). Source: Single amino acid substitution in Bacillus sphaericus phenylalanine dehydrogenase dramatically increases its discrimination between phenylalanine and tyrosine substrates (PMID 12234181).
  - NAD+ + L-Isoleucine + H2O => 3-Methyl-2-oxopentanoate + NADH + NH3; rate law Michaelis-Menten; recombinant; pH 10.4, 25 °C; Km(L-Isoleucine) 0.00014 ± 2.3e-05 M, concentration(NAD+) 0.0025 M, kcat 0.14 ± 0.009 s^-1, kcat/Km(L-Isoleucine) 1000 M^-1 s^-1
  - NAD+ + H2O + L-Isoleucine => NH3 + NADH + 3-Methyl-2-oxopentanoate
  - H2O + L-Isoleucine + NAD+ => NH3 + 3-Methyl-2-oxopentanoate + NADH
  - NAD+ + L-Isoleucine + H2O => NH3 + NADH + 3-Methyl-2-oxopentanoate
  - NADH + 3-Methyl-2-oxopentanoate + NH3 => H2O + NAD+ + L-Isoleucine; rate law Michaelis-Menten; recombinant; pH 8.6, 25 °C; kcat/Km(3-Methyl-2-oxopentanoate) 550 M^-1 s^-1, concentration(NADH) 0.0001 M, kcat 7.2 ± 0.4 s^-1, Km(3-Methyl-2-oxopentanoate) 0.013 ± 0.0018 M
  - 3-Methyl-2-oxopentanoate + NADH + NH3 => NAD+ + H2O + L-Isoleucine
  - NADH + NH3 + 3-Methyl-2-oxopentanoate => H2O + L-Isoleucine + NAD+
  - NH3 + 3-Methyl-2-oxopentanoate + NADH => NAD+ + L-Isoleucine + H2O
  - NADH + NH3 + 3-Methyl-2-oxopentanoate => NAD+ + H2O + L-Isoleucine
Lysinibacillus sphaericus: phenylalanine dehydrogenase (EC 1.4.1.20), pdh (P23307). Source: Discrimination of aliphatic substrates by a single amino acid substitution in Bacillus badius and Bacillus sphaericus phenylalanine dehydrogenases (PMID 19270409).
  - NAD+ + H2O + L-Isoleucine => 3-Methyl-2-oxopentanoate + H+ + NADH + NH3
  values for mutant G124S N-terminal His6-tagged, 25.0 °C: Km(L-Isoleucine) 0.00019 M, kcat(L-Isoleucine) 0.68 s^-1, kcat/Km(L-Isoleucine) 3600 M^-1 s^-1
Streptomyces fradiae: valine dehydrogenase (NADP+) (EC 1.4.1.8), vdh (P40176). Source: Valine dehydrogenase from Streptomyces fradiae: purification and properties (PMID 3269392).
  - H2O + L-Isoleucine + NAD+ => 3-Methyl-2-oxopentanoate + NH3 + H+ + NADH; tissue mycelium; rate law Michaelis-Menten; pH 10.6, 30 °C; Km(L-Isoleucine) 0.00118 ± 3e-05 M, concentration(L-Isoleucine) 0.0002 to 0.02 M, concentration(NAD+) 0.0015 M
  - 3-Methyl-2-oxopentanoate + H+ + NADH + NH3 => L-Isoleucine + NAD+ + H2O; tissue mycelium; rate law Michaelis-Menten; pH 8.8, 30 °C; concentration(NADH) 0.0001 M, concentration(3-Methyl-2-oxopentanoate) 0.0001 to 0.02 M, concentration(NH3) 0.1 M, Km(3-Methyl-2-oxopentanoate) 0.00333 ± 7e-05 M
Thermoactinomyces intermedius: phenylalanine dehydrogenase (EC 1.4.1.20), pdh (P22823). Source: Site-directed mutagenesis of a hexapeptide segment involved in substrate recognition of phenylalanine dehydrogenase from Thermoactinomyces intermedius (PMID 8407879).
  - L-Isoleucine + NAD+ + H2O => NADH + NH3 + 3-Methyl-2-oxopentanoate; pH 10.8, 22 °C; Km(L-Isoleucine) 9e-05 M, kcat 0.24 s^-1, concentration(NAD+) 0.0005 M, concentration(unknown compound) 0.021 mg/ml, kcat/Km(L-Isoleucine) 2600 M^-1 s^-1
  - H2O + L-Isoleucine + NAD+ => NADH + NH3 + 3-Methyl-2-oxopentanoate
  - 3-Methyl-2-oxopentanoate + NADH + NH3 => H2O + L-Isoleucine + NAD+; pH 9.5, 22 °C; concentration(NADH) 0.0001 M, Km(3-Methyl-2-oxopentanoate) 0.013 M, kcat/Km(3-Methyl-2-oxopentanoate) 2000 M^-1 s^-1, concentration(NH3) 0.2 M, kcat 26 s^-1
  - NH3 + NADH + 3-Methyl-2-oxopentanoate => L-Isoleucine + NAD+ + H2O